High-throughput cluster 192
Organism: Saccharomyces cerevisiae S288C
Source: YHTP2008, clusters from affinity purification and mass spectrometry

Subunits:
VAB2
YDR357C
YKL061W